Msh6 (MGI:MGI:1343961)
GO-CAM causal activity model. Organism: Mus musculus.

Annotated activities:
- Msh6 has DNA binding [genetic interaction: PMID 10545954]
- Msh6 has chromatin binding; occurs in lymphocyte; occurs in spleen [direct assay: PMID 16618598]
- Msh6 has damaged DNA binding [mutant phenotype: PMID 10545954]
- Msh6 has guanine/thymine mispair binding [direct assay: PMID 15324697]
- Msh6 acts causally upstream of or within response to UV [mutant phenotype: PMID 14632208]
- Msh6 acts causally upstream of or within somatic hypermutation of immunoglobulin genes [mutant phenotype: PMID 17015724]
- Msh6 acts causally upstream of or within mismatch repair (occurs in epiblast cell) [mutant phenotype: PMID 15324697]
- Msh6 acts causally upstream of or within determination of adult lifespan [mutant phenotype: PMID 9390556]
- Msh6 acts causally upstream of or within intrinsic apoptotic signaling pathway in response to DNA damage (occurs in fibroblast) [mutant phenotype: PMID 15324697]
- Msh6 acts causally upstream of or within isotype switching (occurs in lymphocyte) [mutant phenotype: PMID 16618598]
- Msh6 acts causally upstream of or within somatic hypermutation of immunoglobulin genes (occurs in lymphocyte) [mutant phenotype: PMID 16618598]
- Msh6 acts causally upstream of or within negative regulation of DNA recombination [mutant phenotype: PMID 10545954]
- Msh6 acts causally upstream of or within isotype switching [genetic interaction: PMID 17015724]
- Msh6 acts causally upstream of or within somatic recombination of immunoglobulin gene segments [mutant phenotype: PMID 15238604]
- Msh6 acts causally upstream of or within intrinsic apoptotic signaling pathway [mutant phenotype: PMID 14632208]
- Msh6 acts causally upstream of or within mismatch repair [mutant phenotype: PMID 9390556]
Other statements:
- Msh6 (contributes to guanine/thymine mispair binding) [direct assay: PMID 16713580]
- Msh6 (located in chromatin (part of lymphocyte; part of spleen)) [direct assay: PMID 16618598]
- Msh6 (part of MutSalpha complex) [direct assay: PMID 16713580]